Pathway figure: MPRH nanoplatform formation and MPRH for cGAS-STING pathway activation and anti-tumor immunity
Paper: PMC12866451
Automatic matches of the figure's words to Homo sapiens gene names (unchecked): CGAS, TBK1, IRF3, HMGB1
